# cg0350 regulon

Organism: Corynebacterium glutamicum ATCC 13032
Source: CoryneRegNet 7

Activated targets (43):
Operon starting at cg1037
  - cg1039: predicted, PMID 18355281
  - cg1040: predicted, PMID 18355281
  - pdxK (cg1041): predicted, PMID 18355281
  - cg1037: site cgtgaggtagctcaca, experimental, PMID 18355281
  - ksgA (cg1038): predicted, PMID 18355281
Operon starting at cg1766
  - cg1767: predicted, PMID 18573287
  - cg1768: predicted, PMID 18573287
  - cg1766: site tgagatttagctcaca, predicted, PMID 18573287
  - ctaA (cg1769): predicted, PMID 18573287
Operon starting at cg2406
  - qcrC (cg2405): predicted, PMID 18573287
  - ctaE (cg2406): site tgtgacgtgtctctca, predicted, PMID 18573287
  - qcrB (cg2403): predicted, PMID 18573287
  - qcrA1 (cg2404): predicted, PMID 18573287
Operon starting at cg2409
  - ctaC (cg2409): site tgtgacgtggcataca, predicted, PMID 18573287
  - cg2408: predicted, PMID 18573287
- ltsA (cg2410): site tgtatgccacgtcaca, predicted, PMID 18573287
- fas-IA (cg2743): site ggtgaacaaggccaca, predicted, PMID 18573287
- ldh (cg3219): site tgtgattttttcaaca, predicted, PMID 18573287
Operon starting at cg1345
  - narK (cg1345): site agtgaattacgacaca, experimental + predicted, PMID 18573287, 20864477, 18296524
  - narJ (cg1342): experimental + predicted, PMID 18573287, 20864477, 18296524
  - narG (cg1344): experimental + predicted, PMID 18573287, 20864477, 18296524
  - narI (cg1341): experimental + predicted, PMID 18573287, 20864477, 18296524
  - narH (cg1343): experimental + predicted, PMID 18573287, 20864477, 18296524
- cg1735: site agtgataaacatcaca, predicted, PMID 18573287, 19665500
Operon starting at cg2846
  - pstA (cg2844): experimental + predicted, PMID 18573287, 19665500, 20638427
  - pstC (cg2845): experimental + predicted, PMID 18573287, 19665500, 20638427
  - pstB (cg2843): experimental + predicted, PMID 18573287, 19665500, 20638427
  - pstS (cg2846): site tgtgattagagtctcc, experimental + predicted, PMID 18573287, 19665500, 20638427
Operon starting at cg0229
  - gltB (cg0229): site tgtgatgtgtaacaca, predicted, PMID 18573287
- ndh (cg1656): site cgtgacatatgccata, predicted, PMID 18573287
Operon starting at cg0445
  - cg4001: predicted, PMID 18573287
- cg2402: site ggtgattaatgtcaca, predicted, PMID 18573287
- cg2824: site tgtaatccagcacaca, experimental, PMID 23103979
- cg2831: site agtgttctatgacact, experimental, PMID 23396909
- whiB1 (cg0878): site tgtgaattacctcaca, predicted, PMID 18573287
- serC (cg0948): site tgtgatgcacgcgaca, predicted, PMID 18573287, 19665500
- cg0879: site tgtggggtggaacaca, predicted, PMID 18573287
- pfkA (cg1409): site tgtgcagcacaccaca, predicted, PMID 18573287, 19665500
- cg3382: site tttgaaataattcaca, predicted, PMID 23103979
- cg0936: site tgtaacataaatcaca, predicted, PMID 18573287
- ctaD (cg2780): site tgtgaaccccttcaca, predicted, PMID 18573287
- cg2361: site tgtgacaaggataaca, predicted, PMID 18573287, 19665500
- actA (cg2840): site agtggggtacatcata, predicted, PMID 18573287, 19665500

Repressed targets (142):
Operon starting at cg3127
  - cg3126: predicted, PMID 18573287, 19665500
  - cg3127: site tgtagtccacaccaca and ggtgacgtgaatcacc, predicted, PMID 18573287, 19665500
  - cg3125: predicted, PMID 18573287, 19665500
Operon starting at cg1142
  - cg1139: predicted, PMID 18573287
  - cg1140: predicted, PMID 18573287
  - cg1141: predicted, PMID 18573287
  - cg1142: site tgtgctataggacaca, predicted, PMID 18573287
Operon starting at cg1309
  - catA2 (cg1311): predicted, PMID 18573287
  - tfdF (cg1310): predicted, PMID 18573287
  - cg1309: site tgttgttcagttcact, predicted, PMID 18573287
Operon starting at cg2118
  - ptsF (cg2120): predicted, PMID 18573287
  - pfkB (cg2119): predicted, PMID 18573287
  - cg2118: site tgagaccatcgtcaca, predicted, PMID 18573287
Operon starting at cg1143
  - cg1143: site tgtgtcctatagcaca, predicted, PMID 18573287
  - cg1144: predicted, PMID 18573287
Operon starting at cg2631
  - pcaI (cg2628): predicted, PMID 18573287
  - pcaB1 (cg2629): predicted, PMID 18573287
  - pcaG (cg2630): predicted, PMID 18573287
  - pcaH (cg2631): site tgagatctatatcact, predicted, PMID 18573287
Operon starting at cg2637
  - benA (cg2637): site tgtgattcacttcatt, predicted, PMID 18573287
  - benC (cg2639): predicted, PMID 18573287
  - benB (cg2638): predicted, PMID 18573287
  - benD (cg2640): predicted, PMID 18573287
- fum (cg1145): site tattaacctagacaat and ccttatttctcacact and tattacccacctcact and gttgtcgcgaaacact, experimental, PMID 18832313
Operon starting at cg2642
  - benK1 (cg2642): site tgtgaatcacatcacc, predicted, PMID 18573287
  - benE (cg2643): predicted, PMID 18573287
- nrdF (cg2781): site agtgactaagatcacg, predicted, PMID 18573287
- cg3388: site tgtgttgtgggttact, predicted, PMID 18573287
- whiB4 (cg0337): site tgtgatgcattcgaca, predicted, PMID 18573287, 19665500
- cg1753: site tgtgattgtcaccaat, predicted, PMID 18573287, 19665500
Operon starting at cg2261
  - amtB (cg2261): site tgtgatgcacttaaca, predicted, PMID 18573287, 19665500
  - glnK (cg2260): predicted, PMID 18573287, 19665500
  - glnD (cg2258): predicted, PMID 18573287, 19665500
- cg0350: site agtggtctttgccaca, experimental, PMID 18355281, 25876601
Operon starting at cg0796
  - prpD1 (cg0796): site tgtggcctgtcacaca, predicted, PMID 18573287, 19665500
  - prpB1 (cg0797): predicted, PMID 18573287, 19665500
  - prpC1 (cg0798): predicted, PMID 18573287, 19665500
Operon starting at cg3351
  - cg3349: experimental + predicted, PMID 18573287, 24795375
  - hpaG (cg3350): experimental + predicted, PMID 18573287, 24795375
  - nagI (cg3351): site tatgttcgaagtcaca, experimental + predicted, PMID 18573287, 24795375
Operon starting at cg0949
  - gltA (cg0949): site tgtgtaccagtccact, experimental, PMID 18832313, 20630483
Operon starting at cg1061
  - cg1061: site tgtaagacacgtcact, predicted, PMID 18573287, 19665500
  - cg1062: predicted, PMID 18573287, 19665500
  - cg1064: predicted, PMID 18573287, 19665500
  - cg1065: predicted, PMID 18573287, 19665500
  - cg1066: predicted, PMID 18573287, 19665500
- uspA2 (cg1595): site tgtgagctgaaactca, predicted, PMID 18573287
Operon starting at cg0344
  - fabG1 (cg0344): site agtgtctgggatcaca, predicted, PMID 18573287
  - cg0345: predicted, PMID 18573287
  - fadE (cg0346): predicted, PMID 18573287
  - cg0347: predicted, PMID 18573287
- ptsI (cg2117): site tgtgacgatggtctca, predicted, PMID 18573287
Operon starting at cg2136
  - gluA (cg2136): site tatgacgcagaccaca, predicted, PMID 18573287
  - gluC (cg2138): predicted, PMID 18573287
  - gluB (cg2137): predicted, PMID 18573287
  - gluD (cg2139): predicted, PMID 18573287
- aceA (cg2560): site tgtgaaccacgccacc, experimental, PMID 18573287, 15150232, 18832313
- coaA (cg1132): site aataaccccgatcaca, predicted, PMID 18573287, 19665500
Operon starting at cg2616
  - vanK (cg2618): predicted, PMID 18573287
  - vanA (cg2616): site agtgatttgaagcaca, predicted, PMID 18573287
  - vanB (cg2617): predicted, PMID 18573287
Operon starting at cg1226
  - benK3 (cg1225): predicted, PMID 18573287
  - pobB (cg1226): site tgtgacttcaacctca and tgagtcccaaatcact, predicted, PMID 18573287
- gntV (cg2732): site tgtgaccatacacacc and tgtggcgtaggtctta, experimental, PMID 18573287, 16385030
- xylC (cg2953): site tgtggaaactatcaca, predicted, PMID 18573287
- cg2965: site tgtgatctaagactct, predicted, PMID 18573287
- cg2966: site tgtgatctgaactaca, predicted, PMID 18573287
- gntP (cg3216): site tgtggcttagatctca, experimental, PMID 18573287, 16385030
- recJ (cg1956): site tatgaccgttacctca, predicted, PMID 18573287
Operon starting at cg3226
  - cg3226: site ggtgacacgccttaca, predicted, PMID 18573287
  - lldA (cg3227): predicted, PMID 18573287
- cg0444: site ggtgatggtgatcacg, experimental, PMID 18355281
- gdh (cg2280): site agtgagttaagtctca, predicted, PMID 18573287
- pck (cg3169): site tgtgtccgttgtctca, experimental, PMID 18573287, 17600063
Operon starting at cg0197
  - cg0198: experimental, PMID 23103979
  - iolB (cg0201): experimental, PMID 23103979
  - iolE (cg0203): experimental, PMID 23103979
  - iolG (cg0204): experimental, PMID 23103979
  - iolC (cg0197): site cgtgagggtcgccaca, experimental, PMID 23103979
  - msmA (cg0199): experimental, PMID 23103979
  - iolD (cg0202): experimental, PMID 23103979
  - iolH (cg0205): experimental, PMID 23103979
Operon starting at cg3220
  - cg3220: site tgttgaaaaaatcaca, predicted, PMID 18573287
  - cg3221: predicted, PMID 18573287
- putP (cg1314): site agtgttgtagttcaca, predicted, PMID 18573287, 19665500
- cg1307: site tgtgagcaatgtccca, experimental, PMID 23103979
- cg1739: experimental, PMID 18832313, 18285691
- citP (cg0088): site ggtggcgcgtgtcacg, experimental, PMID 23103979
Operon starting at cg0247
  - cg0246: predicted, PMID 23103979
  - cg0247: site tgtggcggcgggcaca, predicted, PMID 23103979
Operon starting at cg0566
  - gabT (cg0566): site tgtatctcacctcaca, experimental, PMID 23103979
  - gabD2 (cg0567): experimental, PMID 23103979
- cg0568: experimental, PMID 23103979
Operon starting at cg0759
  - prpD2 (cg0759): site tgtggtgtgcaacatt, experimental, PMID 23103979
  - prpB2 (cg0760): experimental, PMID 23103979
  - prpC2 (cg0762): experimental, PMID 23103979
Operon starting at cg1435
  - ilvB (cg1435): site tgtgtagcatgacaca, predicted, PMID 18573287, 19665500
  - ilvN (cg1436): predicted, PMID 18573287, 19665500
  - ilvC (cg1437): predicted, PMID 18573287, 19665500
- cg1086: site tgtggcttatctccta, predicted, PMID 23103979
- cg1340: experimental, PMID 18573287, 18296524
Operon starting at cg1790
  - ppc (cg1787): predicted, PMID 23103979
  - tpi (cg1789): predicted, PMID 18573287, 23103979
  - pgk (cg1790): site attgattaaagacaca, predicted, PMID 18573287, 23103979
- pyc (cg0791): site agtgactgctatcacc, predicted, PMID 18573287
- cg1840: site ggtgagttagataaca, predicted, PMID 23103979
Operon starting at cg2708
  - msiK1 (cg2708): site agtgaagtgagtcact, predicted, PMID 23103979
Operon starting at cg1568
  - ugpC (cg1571): predicted, PMID 18573287, 19665500
  - ugpA (cg1568): site ggacatttaggtcaca, predicted, PMID 18573287, 19665500
  - ugpE (cg1569): predicted, PMID 18573287, 19665500
  - ugpB (cg1570): predicted, PMID 18573287, 19665500
Operon starting at cg3048
  - ackA (cg3047): predicted, PMID 23103979
  - pta (cg3048): site tgtgatttcttacata, predicted, PMID 23103979
Operon starting at cg1737
  - cg1738: experimental + predicted, PMID 18832313, 18285691
  - acn (cg1737): site tgtggaaaaggaccct, experimental, PMID 18832313, 18285691
Operon starting at cg3389
  - cg3389: site agtgatgcgtgtcatg, experimental, PMID 23103979
  - cg3390: experimental, PMID 23103979
- dtsR1 (cg0812): site agtgatgtaaatcacc, predicted, PMID 18573287, 16233348
Operon starting at cg2837
  - sucC (cg2837): site ggtgagttgaaacact and agtgttagacttcaca, experimental, PMID 18573287, 18832313, 19665500
  - sucD (cg2836): predicted, PMID 18573287, 19665500
- cg3096: site tgtgcgcgttgtcaca, predicted, PMID 18573287, 19665500
- birA (cg0814): site ggtgatttacatcact, predicted, PMID 18573287
- cg0836: site tgtgaccgttgccatg, experimental, PMID 23103979
- cg0875: site tgtggtggaagacaca, experimental, PMID 23103979
- cg0961: site tggggtgtaggtcaca, predicted, PMID 23103979
Operon starting at cg0968
  - cg0968: site tgtgcccaatatcact, experimental, PMID 23103979
- cg2610: site agtgactcaccacacc, experimental, PMID 23103979
- glnA (cg2429): site tgtgaacaaagctaca, predicted, PMID 18573287
- cg3170: site agtgatcgagcgcaca, predicted, PMID 23103979
- cg3195: site agtgagtcacgacact, experimental, PMID 23103979
Operon starting at cg3251
  - cg3250: predicted, PMID 23103979
  - cg3251: site tgtggggtaggtggca, predicted, PMID 23103979
Operon starting at cg3353
  - benK2 (cg3353): site tgtaacttggctcacc and tgtgacagagtcaact, experimental + predicted, PMID 18573287, 24795375
  - cg3354: experimental + predicted, PMID 18573287, 24795375
- ptsG (cg1537): site tgtgatccaccacaaa, predicted, PMID 18573287, 19665500
- catA1 (cg2636): site gatgattcaggccaca, predicted, PMID 18573287
- adhA (cg3107): site tgtaatttaaggcaca and aatgttgtaaatcaca, predicted, PMID 18573287
- accDA (cg0951): site tgtgagatgaaacgca, predicted, PMID 18573287
- fas-IB (cg0957): site tgtgatgttgctcacg, predicted, PMID 18573287
- gap (cg1791): site tgtgagttgcatcaca and tgtaatgtagttcata, experimental, PMID 18573287, 17600063, 19665500
- aceB (cg2559): site ggtgacggtgatcact and tgtgacctagataaaa, experimental, PMID 18573287, 15150232, 17600063, 18832313, 19665500
- cg3352: site ggtgagccaagttaca, experimental + predicted, PMID 18573287, 24795375

Targets with both effects (5):
Operon starting at cg0229
  - gltD (cg0230): predicted, PMID 18573287
Operon starting at cg0445
  - sdhCD (cg0445): site tgtgaggaagctcacc, experimental, PMID 18573287, 18832313; site tgtgaggaagctcacc, experimental, PMID 19665500, 19583988, 18832313
  - sdhA (cg0446): predicted, PMID 18573287; experimental, PMID 19665500, 19583988
  - sdhB (cg0447): predicted, PMID 18573287; experimental, PMID 19665500, 19583988
  - cg0448: predicted, PMID 19665500; predicted, PMID 18573287
